Acute Lung Injury
Organism: Homo sapiens
Source: DisGeNet, disease

Members (20):
1. ACVR1, APOA1, ASCL1, CAT, CXCL2, EDN1, EPHX1, FAS, FASLG, ICAM1, IL1RL1, MYLK, NFE2L2, PPARG, TFF1, TFF2, TGFB1, TNFAIP6, TXN, VIP